Relations of Homo sapiens SLCO1B1 in PhosphoSitePlus, through Pathway Commons

SLCO1B1 has its phosphorylation controlled by LYN [PMID 19835603, 33664059].